Milsaperidone (USAN)
KEGG drug D13099

## Properties
* Formula: C24H29FN2O4
* Exact mass: 428.2111
* Mol weight: 428.50

## Efficacy
* Antipsychotic

## Targets
* DRD2
* HTR2

## Pathways of the targets
* Neuroactive ligand-receptor interaction (hsa04080)
* Serotonergic synapse (hsa04726)
* Dopaminergic synapse (hsa04728)

## Class
* Neuropsychiatric agent
* DG01478  Dopamine antagonist
* DG01474  Dopamine D2-receptor antagonist
* DG03005  Serotonin-dopamine antagonist (SDA)

## Classification
* Drug groups > Neuropsychiatric agent > DG01478  Dopamine antagonist > DG01474  Dopamine D2-receptor antagonist
* Drug groups > Neuropsychiatric agent > DG03005  Serotonin-dopamine antagonist (SDA)
* Target-based classification of drugs > G Protein-coupled receptors > Rhodopsin family > Dopamine > DRD2
* Target-based classification of drugs > G Protein-coupled receptors > Rhodopsin family > Serotonin > HTR2

## Comment
* Risperidone derivative
* Treatment of schizophrenia, bipolar disorder, and major depressive disorder

## Cross-references
* CAS: 501373-88-2
* PubChem: 508750769
